Suppression, Estrogen receptor (ER) activity leads to Epigenetic modification process
Key event relationship 3833, AOP-Wiki
Upstream event: Suppression, Estrogen receptor (ER) activity
Downstream event: Epigenetic modification process

Taxa (evidence): mammals (high), Vertebrates (moderate)
Life stages: All life stages (moderate)
Sex: Unspecific (high)

Part of:
- Suppression, Estrogen receptor (ER) activity leads to Impaired, Spermatogenesis via epigenetic modifications (AOP 651)

Description:
Estrogen receptors (ER) are nuclear transcription factors involved in regulation of many physiological processes in vertebrates through signalling. There are two main types of estrogen receptors, estrogen receptor alpha (ERα) and estrogen receptor beta (ERβ) receptors. Binding by estrogen activates estrogen receptor activity. Suppression of estrogen receptor activity occurs when a stressor hinders estrogen binding to estrogen receptors or when estrogen levels are diminished, resulting in lowered estrogen receptor activity.
Epigenetic modifications are alterations that affect gene expression without altering the underlying gene sequence. Among some of the more common processes that lead to epigenetic modifications are DNA methylation and alteration of histone proteins. DNA methylation involves addition of methyl groups to DNA which causes increased or decreased gene expression. Histone proteins are small proteins that assist gene expression, DNA repair, and DNA replication; histones can be modified by the addition of methyl, acetyl, or phosphate groups, which accelerates or slows DNA expression, repair, and replication.

Evidence collection:
This Key Event Relationship was part of an Environmental Protection Agency effort to develop AOPs that establish scientifically supported causal linkages between alternative endpoints measured using new approach methodologies (NAMs) and guideline apical endpoints measured in Tier 1 and Tier 2 test guidelines (U.S. EPA, 2025) employed by the Endocrine Disruptor Screening Program (EDSP). A series of key events that represent significant, measurable, milestones connecting molecular initiation to apical endpoints indicative of adversity were identified based on scientific review articles and empirical studies. Additionally, scientific evidence supporting the causal relationships between each pair of key events was assembled and evaluated. The present effort focused primarily on empirical studies with mammals.
Empirical studies are focused on suppression of estrogen receptors and resulting epigenetic modifications, in support of development of AOP 651.
Authors of KER 3833 did a further evaluation of published peer-reviewed literature to provide additional evidence in support of the key event relationship. The literature used to support this KER began with the test guidelines and followed to primary, secondary, and/or tertiary works concerning the relevant underlying biology. In addition, search engines were used to target journal articles with terms ‘estrogen receptor suppression’, ‘estrogen’, and ‘epigenetic modifications’ order to locate representative empirical studies that support the key event relationship.
Following initial human effort AOP development, artificial Intelligence (AI)-assisted literature search and synthesis, using EPA-AI GPT5, was used to identify additional literature, and draft Uncertainties and Inconsistencies content of this KER page. Additionally, EPA-AI GPT5 was also used to check for additional text improvement in other sections. All content generated through this process were reviewed and verified by the KER author against literature sources, prior to inclusion.

Biological plausibility:
Endocrine-disrupting compounds have been widely studied, with resulting disruptions to estrogen receptor activity. Estrogen receptors have been evolutionarily conserved in vertebrates, and are key signallers in a variety of pathways. Suppression of estrogen receptor activity leads to modification of downstream pathways of gene expression, including the levels of gene expression leading to proteins responsible for epigenetic modifications such as DNA methylation and the alteration of histone proteins.

Empirical evidence:
Species | Duration | Dose | Suppression ER? | Epigenetic modifications? | Summary | Citation
Mice (Mus musculus) | 5 weeks | 20-40 ug/kg body weight zearalenone (ZEA). | yes | yes | Suppressed ER indicated by statistically significant decreased ERα protein in testes at all doses leading to epigenetic modifications indicated by statistically significant decrease in methylation markers 5mC and 5hmC at all doses and statistically significant increase in the histone methylation marker H3K27 at all doses. | Gao et al. (2019)
Mice (Mus musculus) | 5 weeks | 1–10 mg/kg body weight carbendazim (CBZ). | yes | yes | Suppressed ER indicated by statistically significant decreased ERα protein in testes at all doses leading to epigenetic modifications indicated by statistically significant decrease in methylation markers 5mC at all doses and 5hmC at high dose and statistically significant increase in the histone methylation marker H3K27 at all doses. | Liu et al. (2019)
Mice (Mus musculus) | 56 days after birth | 20-40 ug/kg body weight zearalenone (ZEA). | yes | yes | Suppressed ER in offspring indicated by statistically significant decreased ERα protein in testes at high dose leading to epigenetic modifications indicated by statistically significant decrease in methylation marker 5hmC at high dose and statistically significant increase in the histone methylation marker H3K27 at high dose. | Men et al. (2019)
Mice (Mus musculus) | 6 weeks | 50 mg/kg/body weight/day Bisphenol A (BPA) | yes | yes | Suppressed ER in offspring indicated by statistically significant decreased ERα and ERβ protein in testes leading to epigenetic modifications indicated by statistically significant change in histone mRNA, protein and methylation. | Ryu et al. (2022)

Uncertainties and inconsistencies:
- Uncertainties in attribution to Estrogen receptors suppression.
- Estrogen receptors are only one class of nuclear receptor that alters gene expression of pathways associated with epigenetic modifications such as DNA methylation and histone modifications in humans and laboratory rodents (Romagnolo et al. 2014); therefore it can be difficult to attribute epigenetic modifications solely to suppression of estrogen receptor activity, particularly for studies conducted with stressors that are not highly specific to ER.
- Complications due to heterogeneity in tissue type.
- Tissue contains a variety of cell types, particularly reproductive tissue with various ages in germ cells. Care should be taken not to attribute a global pattern in epigenetic modification when there are heterogeneous cell-types present, which can be mitigated by single cell type studies in humans and laboratory rodents (Cui et al. 2025).

Taxonomic applicability:
Life Stage: All life stages as estrogen receptor signalling leading to epigenetic modifications affecting gene expression occur in all life stages.
Sex: Applies to both males and females.
Taxonomic: Largely studied in lab mammals; plausible for all vertebrates as estrogen receptors have been evolutionarily conserved, and epigenetic modifications are an inherent feature of DNA replication (Romagnolo et al. 2014; Fishman and Tauber 2024; Cui et al. 2025; Liu et al. 2025).

References:
Cui Y, Deng J, Zhang Y, Du L, Jiang F, Li C, Chen W, Zhang H, He Z. 2025. Epigenetic regulation by DNA methylation, histone modifications and chromatin remodeling complexes in controlling spermatogenesis and their dysfunction with male infertility. Cellular and Molecular Life Sciences 82(1): 343.
Fishman B, Tauber E. 2024. Epigenetics and seasonal timing in animals: a concise review. Journal of Comparative Physiology A: Neuroethology, Sensory, Neural, and Behavioral Physiology 210(4): 565-574.
Gao Y, Zhao Y, Zhang H, Zhang P, Liu J, Feng Y, Men Y, Li L, Shen W, Sun Z, Min L. 2019. Pubertal exposure to low doses of zearalenone disrupting spermatogenesis through ERα related genetic and epigenetic pathways. Toxicology Letters. 315: 31-38.
Liu J, Zhang P, Zhao Y, Zhang H. 2019. Low dose carbendazim disrupts mouse spermatogenesis might be through estrogen receptor related histone and DNA methylation. Ecotoxicology and Environmental Safety 176: 242-249.
Liu X, Nisa KUI, Kong W, Lang Z, and Niu Q. 2025. DNA methylation and histone modifications: conserved, divergent, and synergistic epigenetic regulation across plants and animals. Epigenetics Insights 18: e015.
Men Y, Zhao Y, Zhang P, Zhang H, Gao Y, Liu J, Feng Y, Li L, Shen W, Sun Z, Min L. 2019. Gestational exposure to low-dose zearalenone disrupting offspring spermatogenesis might be through epigenetic modifications. Basic and Clinical Pharmacology and Toxicology 125(4): 382-393.
Romagnolo DF, Zempleni J, Selmin OI. 2014. Nuclear receptors and epigenetic regulation: opportunities for nutritional targeting and disease prevention. Advances in Nutrition 5(4):373-385.
Ryu DY, Pang WK, Adegoke EO, Rahman MS, Park YJ, Pang MG. 2022. Abnormal histone replacement following BPA exposure affects spermatogenesis and fertility sequentially. Environment International 170: 107617.
U.S. Environmental Protection Agency. 2025. EDSP Test Guidelines and Guidance Document. https://www.epa.gov/test-guidelines-pesticides-and-toxic-substances/edsp-test-guidelines-and-guidance-document (retrieved 25 July 2025).
Italics indicate edits from John Frisch July 2026. A full list of updates can be found in the Change Log on the View History page.